# hsa-mir-145-5p
Type: microRNA
Organism: Homo sapiens
Identifier: URS0000527F89_9606

Targets:
- hsa-mir-145-5p (microRNA) represses the expression of ADAM17 by post transcriptional regulation. PMID 23076445